# DNA nucleotidylexotransferase (gene DNTT, UniProt P04053, HMDBP01075, locus 10q23-q24); also called Terminal addition enzyme, Terminal deoxynucleotidyltransferase, Terminal transferase

Organism: Homo sapiens
EC: 2.7.7.31
Location: Nucleus
General function: Involved in DNA binding
Specific function: Template-independent DNA polymerase which catalyzes the random addition of deoxynucleoside 5'-triphosphate to the 3'-end of a DNA initiator. One of the in vivo functions of this enzyme is the addition of nucleotides at the junction (N region) of rearranged Ig heavy chain and T-cell receptor gene segments during the maturation of B- and T-cells.
Domains: BRCT (PF00533), DNA_pol_lambd_f (PF10391), NTP_transf_2 (PF01909)

## Reactions
Deoxynucleoside triphosphate + DNA(n) = Pyrophosphate + DNA(n + 1) (experimental data)

## Associated metabolites
Magnesium; Pyrophosphate; Phosphate

## Pathways
Hematopoietic cell lineage (map04640); Non-homologous end-joining (map03450)

## Gene Ontology
Biological process: DNA modification
Cellular component: nucleus; cytoplasm
Component: intracellular; cell part
Function: dna nucleotidylexotransferase activity; dna-directed dna polymerase activity; dna polymerase activity; nucleotidyltransferase activity; transferase activity, transferring phosphorus-containing groups; transferase activity; nucleic acid binding; dna binding; binding; catalytic activity
Molecular function: DNA nucleotidylexotransferase activity; DNA-directed DNA polymerase activity; DNA binding; metal ion binding
Process: dna metabolic process; cellular macromolecule metabolic process; dna replication; macromolecule metabolic process; metabolic process

## References
PMID 15489334, PMID 15164054, PMID 2863268, PMID 2833741, PMID 11554927, PMID 3395350, PMID 6087320, PMID 11473582, PMID 12786946, PMID 12960389, PMID 8163485